Possible Homo sapiens genes, matched automatically to the figure's text: CP, DIXDC1, RHOU, DKK3

Caption: Pathway analysis revealed that networks of genes dysregulated by the in utero e-cig exposure were associated with regulation of epithelial-mesenchymal transition pathway in PND5 male offspring. At PND5, male offspring exposed in utero to e-cig aerosol exhibited dysregulation of genes associated with Wnt signaling, regulation of epithelial-mesenchymal transition (EMT) pathway, PCP pathway, and TGF-B signaling, when compared to the respective in utero air control group. Genes in red show up-regulation, while genes in green show down-regulation
Paper: In utero exposure to electronic-cigarette aerosols decreases lung fibrillar collagen content, increases Newtonian resistance and induces sex-specific molecular signatures in neonatal mice. Kerin M. Cahill, et al. Toxicol Res. 2022 Apr;38(2):205-224. PMC8960495, F7
Pathway figure: In utero exposure to electronic-cigarette aerosols decreases lung fibrillar collagen content, increases Newtonian resistance and induces sex-specific molecular signatures in neonatal mice
